L-lysine degradation via saccharopine pathway in Mesocricetus auratus (Golden hamster)

Class: Amino-acid degradation

Sub-pathway: glutaryl-CoA from L-lysine
Step 6 of 6: Dihydrolipoyllysine-residue succinyltransferase component of 2-oxoglutarate dehydrogenase complex, mitochondrial, gene DLST, UniProt P86219, EC 2.3.1.61
  N(6)-[(R)-S(8)-succinyldihydrolipoyl]-L-lysyl-[protein] + CoA => N(6)-[(R)-dihydrolipoyl]-L-lysyl-[protein] + succinyl-CoA [RHEA:15213]
  Cofactors: (R)-lipoate
  Location: Mitochondrion matrix. Nucleus
  Function: Dihydrolipoamide succinyltransferase (E2) component of the 2-oxoglutarate dehydrogenase complex (By similarity). The 2-oxoglutarate dehydrogenase complex catalyzes the overall conversion of 2-oxoglutarate to succinyl-CoA and CO(2) (By similarity). The 2-oxoglutarate dehydrogenase complex is mainly active in the mitochondrion. A fraction of the 2-oxoglutarate dehydrogenase complex also localizes in the nucleus and is required for lysine succinylation of histones: associates with KAT2A on chromatin and provides succinyl-CoA to histone succinyltransferase KAT2A (By similarity).
  Evidence for the pathway: by similarity
